Activation of the DNA damage response (DDR) after DNA double-strand breaks (DSB) induction in young and old cells
Aging and radiation: bad companions. Laia Hernández, et al. Aging Cell. 2015 Apr;14(2):153-161. PMC4364827, F3

Activation of the DNA damage response (DDR) after DNA double-strand breaks (DSB) induction in young and old cells. The signaling pathway starts with the MRN complex recruitment and continues with ATM phosphorylating H2AX. As represented here, the heterodimer Ku70/80 can also interact directly with the DSB and promote H2AX phosphorylation in DSB-flanking chromatin. The modified histone form (γH2AX) triggers MDC1 and 53BP1 assembly to the DSB and subsequent binding of ubiquitin ligase RNF8 and other chromatin remodeling factors. Proteins from both the nonhomologous end joining (NHEJ) and homologous recombination (HR) pathways are also recruited at the sites of damage to repair the DSB. Aging cells show a decline in the DDR efficiency at different points of this response. These points are represented by numbers (1–4) in the scheme.

Candidate Homo sapiens genes, from OCR of the figure and alias matching: H2AX, ATM, RNF8, RNF168, BLM, XRCC4
